Class: enzyme

Members:
- protein serine kinase H1: PSKH1 (protein serine kinase H1)
- protein serine kinase H2: PSKH2 (protein serine kinase H2)

Target family: PSK family